# 17beta-Hydroxy-5alpha-androst-1-en-3-one propionate
KEGG compound C15273

[Properties]
  Formula: C22H32O3
  Exact mass: 344.2351
  Mol weight: 344.4877

[Cross-references]
  PubChem: 17396270
  ChEBI: 79775
  NIKKAJI: J2.792.298H
